Reaction: UDP + a [protein]-trans-4-(beta-L-arabinofuranosyl)oxy-L-proline + H(+) = trans-4-hydroxy-L-proline residue + UDP-beta-L-arabinofuranose
Mass and charge balanced.

The same reaction in each source database:
- MetaCyc: UDP-beta-L-arabinofuranose + a [protein]-trans-4-hydroxy-L-proline => a [protein]-trans-4-(beta-L-arabinofuranosyl)oxy-L-proline + UDP + H+
- ModelSEED: UDP-L-arabinofuranose + Protein-hydroxyprolines = UDP + Proteins-hydroxyproline-arabinofuranoses

Names: hydroxyproline O-arabinosyltransferase
EC numbers: 2.4.2.58 (hydroxyproline O-arabinosyltransferase)
Source identifiers: MetaCyc RXN-15011, ModelSEED rxn47059
MetaNetX MNXR119072
